Curated chemical-gene interactions, Comparative Toxicogenomics Database
Organism: Carassius auratus

The compound results in increased activity of protein:
- ESR1 (PMID 18980245)

Compound: Heptachlor (MeSH D006533)
